Caption: The putative biosynthetic pathway for PHB metabolites in C. hepaticus (KEGG map generated from the SEED Viewer). Genes in green boxes are present in C. hepaticus. EC 1.1.1.30: D-beta-hydroxybutyrate dehydrogenase. EC 2.3.1.9: Acetyl-CoA acetyltransferase. EC 2.8.3.5: Succinyl-CoA:3-ketoacid-coenzyme A transferase.
Paper: Survival Mechanisms of Campylobacter hepaticus Identified by Genomic Analysis and Comparative Transcriptomic Analysis of in vivo and in vitro Derived Bacteria. Thi Thu Hao Van, et al. Front Microbiol. 2019;10:107. PMC6371046, F5
Pathway figure: The putative biosynthetic pathway for PHB metabolites in C
